Pathway: gluconeogenesis
Organism: Shewanella amazonensis (strain ATCC BAA-1098 / SB2B)

Class: Carbohydrate biosynthesis

Member: Fructose-1,6-bisphosphatase class 1, gene fbp (Sama_0599), UniProt A1S351, EC 3.1.3.11
  beta-D-fructose 1,6-bisphosphate + H2O = beta-D-fructose 6-phosphate + phosphate [RHEA:11064]
  Cofactors: Mg(2+)
  Location: Cytoplasm
  Evidence for the pathway: by sequence model
Member: Phosphoenolpyruvate carboxykinase (ATP), gene pckA (Sama_0165), UniProt A1S1X0, EC 4.1.1.49
  oxaloacetate + ATP = phosphoenolpyruvate + ADP + CO2 [RHEA:18617]
  Cofactors: Mn(2+)
  Location: Cytoplasm
  Function: Involved in the gluconeogenesis. Catalyzes the conversion of oxaloacetate (OAA) to phosphoenolpyruvate (PEP) through direct phosphoryl transfer between the nucleoside triphosphate and OAA.
  Evidence for the pathway: by sequence model
Member: Glucose-6-phosphate isomerase, gene pgi (Sama_0912), UniProt A1S413, EC 5.3.1.9
  alpha-D-glucose 6-phosphate = beta-D-fructose 6-phosphate [RHEA:11816]
  Location: Cytoplasm
  Function: Catalyzes the reversible isomerization of glucose-6-phosphate to fructose-6-phosphate.
  Evidence for the pathway: by sequence model
Member: Triosephosphate isomerase, gene tpiA (Sama_0957), UniProt A1S458, EC 5.3.1.1
  D-glyceraldehyde 3-phosphate = dihydroxyacetone phosphate [RHEA:18585]
  Location: Cytoplasm
  Function: Involved in the gluconeogenesis. Catalyzes stereospecifically the conversion of dihydroxyacetone phosphate (DHAP) to D-glyceraldehyde-3-phosphate (G3P).
  Evidence for the pathway: by sequence model
